Carbohydrates and related molecules in Streptomyces albus J1074
Subsystem of Salb-GEM, a genome-scale metabolic model of Streptomyces albus J1074. It holds 2 reactions and 2 genes.
The model file names no subsystems; reactions are grouped by the subsystem or pathway that their identifiers have in BiGG, VMH, KEGG or MetaCyc, so a group may be only a fragment of its pathway.

reaction | equation | compartment | EC | gene rule | PMID
G1Dx: glucose 1-dehydrogenase | D-Glucose + NAD+ => D-Glucono-1,5-lactone + H+ + NADH | cytoplasm | 1.1.1.47 | XNR_3823 | -
PGMT_B: beta-D-Glucose 1-phosphate 1,6-phosphomutase | beta-D-glucopyranose1-phosphate <=> beta-D-glucose-6-phosphate | cytoplasm | 5.4.2.6 | XNR_0133 | -